# Fenozolone (INN)
KEGG drug D07344

[Properties]
Formula: C11H12N2O2
Exact mass: 204.0899
Mol weight: 204.22

[Efficacy]
Stimulant (central)

[Classification]
Anatomical Therapeutic Chemical (ATC) classification > N NERVOUS SYSTEM > N06 PSYCHOANALEPTICS > N06B PSYCHOSTIMULANTS, AGENTS USED FOR ADHD AND NOOTROPICS > N06BA Centrally acting sympathomimetics > N06BA08 Fenozolone

[Comment]
ATC code: N06BA08

[Cross-references]
CAS: 15302-16-6
PubChem: 51091681
LigandBox: D07344
J-GLOBAL: J8.554E
